Organism: Homo sapiens
Source: DGIdb, category

Members (57):
- APBB1, APBB2, APBB3, ARID5A, C1QBP, DACT2, DDIT3, DDX3X, FHL2, HDAC6, HMGB2, IFI16, IGHMBP2, JUN, JUNB, JUND, KCTD1, KDM1A, KDM1B, KEAP1, MDFI, MDFIC, MED12, MED12L, MED19, MED29, MEIS2, NAB1, NAB2, NFAT5, NFATC1, NFATC2, NFATC3, NFATC4, NR0B1, NR0B2, PAX2, PIM1, PPARGC1A, PPARGC1B, PPID, PPRC1, PSMC5, PSMD10, PTPRN, RNF4, SAP18, SIRT2, SMARCA4, SUFU
- SUMO1, SUMO1P1, TAF3, TFCP2, TFDP2, UBE2I, WWP2

Category: TRANSCRIPTION FACTOR BINDING